Relations of Homo sapiens ZNF688 in Comparative Toxicogenomics Database, through Pathway Commons
Pathway Commons computed the links between genes from records about chemicals. Many just mean that two genes share a chemical or a treatment in the cited papers.

ZNF688 has its expression controlled by INS [PMID 28628672].
ZNF688 is affected by 17beta-estradiol [PMID 31614463]; 3-isobutyl-1-methyl-7H-xanthine [PMID 28628672]; Arsenic [PMID 32525701]; CH-223191 [PMID 29704546]; aristolochic acid A [PMID 33212167]; atrazine [PMID 22378314]; benzo[a]pyrene [PMID 27901495]; bisphenol F [PMID 28628672]; cisplatin [PMID 27392435]; dexamethasone [PMID 28628672]; diazinon [PMID 22964155]; indometacin [PMID 28628672]; iron dichloride [PMID 35984750]; sodium arsenite [PMID 28589171]; urethane [PMID 28818685].